MNXR201053: reaction in the MetaNetX namespace

Reaction: tetradecanoyl-CoA (MNXM1104283) + phytol (MNXM2712) = tetradecanoate phytyl ester (MNXM1129708) + CoA (MNXM727276)
Mass and charge balanced.
Compounds:
- tetradecanoyl-CoA (MNXM1104283; chebi:57385), C35H58N7O17P3S, charge -4, SMILES CCCCCCCCCCCCCC(=O)SCCNC(=O)CCNC(=O)[C@H](O)C(C)(C)COP(=O)([O-])OP(=O)([O-])OC[C@H]1O[C@@H](N2C=NC3=C2N=CN=C3N)[C@H](O)[C@@H]1OP(=O)([O-])[O-]
- phytol (MNXM2712; chebi:17327), C20H40O, charge 0, SMILES C/C(=C\CO)CCC[C@H](C)CCC[C@H](C)CCCC(C)C
- tetradecanoate phytyl ester (MNXM1129708; chebi:177026), C34H66O2, charge 0, SMILES CCCCCCCCCCCCCC(=O)OC/C=C(\C)CCC[C@H](C)CCC[C@H](C)CCCC(C)C
- CoA (MNXM727276; chebi:57287), C21H32N7O16P3S, charge -4, SMILES CC(C)(COP(=O)([O-])OP(=O)([O-])OC[C@H]1O[C@@H](N2C=NC3=C2N=CN=C3N)[C@H](O)[C@@H]1OP(=O)([O-])[O-])[C@@H](O)C(=O)NCCC(=O)NCCS

The same reaction in each source database:
- Rhea 68132: phytol + tetradecanoyl-CoA = tetradecanoate phytyl ester + CoA
